Complex: HINT1-TIP60 complex
Species: Homo sapiens
Database: CORUM
Description: Hint1 forms a complex with Tip60 and is associated with the Bax promoter (PMID:16835243).
Functions: regulation of apoptotic process; positive regulation of DNA-templated transcription
Cell line: HEK293 cells
Purification: anti tag coimmunoprecipitation
Reference: PMID 16835243

Subunits (2):
- HINT1 (histidine triad nucleotide binding protein 1): Adenosine 5'-monophosphoramidase HINT1
- KAT5 (lysine acetyltransferase 5): Histone acetyltransferase KAT5
